Caption: Plausible biosynthetic pathway of compounds 1–5, and possible antioxidant mechanism of compounds 3–5. (a) Plausible biosynthetic pathway. Iridotrial (keto form) is a common substrate for the production of iridane and iridoid skeletons. [O]; oxidation. (b) Possible antioxidant mechanism. The conjugated para-OH is the expected primary target of reactive oxygen species (ROS) to generate phenoxy radials 3–5a. The second ROS attack results in the formation of ortho quinones, 3–5c, through the resonance structures 3–5b.
Paper: Lasianosides A–E: New Iridoid Glucosides from the Leaves of Lasianthus verticillatus (Lour.) Merr. and Their Antioxidant Activity. Gadah Abdulaziz Al-Hamoud, et al. Molecules. 2019 Nov;24(21):3995. PMC6864479, Figure 4
Pathway figure: Plausible biosynthetic pathway of compounds 1–5, and possible antioxidant mechanism of compounds 3–5
